Reactions with no subsystem in Homo sapiens (part 11 of 12)
Subsystem of Bordbar2010_Macrophage_Metabolism (BioModels MODEL1011090001), a genome-scale metabolic model of Homo sapiens. It holds 1826 reactions.

- ATP C10H12N5O13P3 + DIDP; 2'-deoxyinosine-5'-diphosphate(3-) <-> ADP C10H12N5O10P2 + DITP(4-) in the mitochondrion. Nucleoside-diphosphate kinase (ATP:dIDP), mitochondrial (EC 2.7.4.6), no gene assigned.
- ATP C10H12N5O13P3 + DIDP; 2'-deoxyinosine-5'-diphosphate(3-) <-> ADP C10H12N5O10P2 + DITP(4-) in the nucleus. Nucleoside-diphosphate kinase (ATP:dIDP), nuclear (EC 2.7.4.6), no gene assigned.
- ATP C10H12N5O13P3 + GDP C10H12N5O11P2 <-> ADP C10H12N5O10P2 + GTP C10H12N5O14P3 in the mitochondrion. Nucleoside-diphosphate kinase (ATP:GDP), mitochondrial (EC 2.7.4.6), no gene assigned.
- ATP C10H12N5O13P3 + GDP C10H12N5O11P2 <-> ADP C10H12N5O10P2 + GTP C10H12N5O14P3 in the nucleus. Nucleoside-diphosphate kinase (ATP:GDP), nuclear (EC 2.7.4.6), no gene assigned.
- ATP C10H12N5O13P3 + DTDP C10H13N2O11P2 <-> ADP C10H12N5O10P2 + DTTP C10H13N2O14P3 in the mitochondrion. ATP:dTDP phosphotransferase, mitochondria (EC 2.7.4.6), no gene assigned.
- ATP C10H12N5O13P3 + DTDP C10H13N2O11P2 <-> ADP C10H12N5O10P2 + DTTP C10H13N2O14P3 in the nucleus. Nucleoside-diphosphate kinase (ATP:dTDP), nuclear (EC 2.7.4.6), no gene assigned.
- ATP C10H12N5O13P3 + DUDP C9H11N2O11P2 <-> ADP C10H12N5O10P2 + DUTP C9H11N2O14P3 in the cytoplasm. Nucleoside-diphosphate kinase (ATP:dUDP) (EC 2.7.4.6), no gene assigned.
- ATP C10H12N5O13P3 + DUDP C9H11N2O11P2 <-> ADP C10H12N5O10P2 + DUTP C9H11N2O14P3 in the nucleus. Nucleoside-diphosphate kinase (ATP:dUDP), nuclear (EC 2.7.4.6), no gene assigned.
- DUTP C9H11N2O14P3 + H2O -> DUMP C9H11N2O8P + H+ + Diphosphate in the nucleus. DUTP diphosphatase, nuclear (EC 3.6.1.-, 3.6.1.23, 3.6.1.9), no gene assigned.
- ATP C10H12N5O13P3 + DCDP C9H12N3O10P2 <-> ADP C10H12N5O10P2 + DCTP C9H12N3O13P3 in the mitochondrion. ATP:dCDP phosphotransferase, mitochondria (EC 2.7.4.6), no gene assigned.
- ATP C10H12N5O13P3 + IDP C10H11N4O11P2 <-> ADP C10H12N5O10P2 + ITP C10H11N4O14P3 in the cytoplasm. Nucleoside diphosphate kinase  ATPIDP (EC 2.7.4.6), no gene assigned.
- H2O + ITP C10H11N4O14P3 -> H+ + IMP C10H11N4O8P + Diphosphate in the cytoplasm. Nucleoside triphosphate pyrophosphorylase (itp) (EC 3.6.1.-, 3.6.1.8, 3.6.1.9), no gene assigned.
- ATP C10H12N5O13P3 + IDP C10H11N4O11P2 <-> ADP C10H12N5O10P2 + ITP C10H11N4O14P3 in the mitochondrion. ATP:IDP phosphotransferase, mitochondria (EC 2.7.4.6), no gene assigned.
- ATP C10H12N5O13P3 + IDP C10H11N4O11P2 <-> ADP C10H12N5O10P2 + ITP C10H11N4O14P3 in the nucleus. Nucleoside-diphosphate kinase (ATP:IDP), nuclear (EC 2.7.4.6), no gene assigned.
- ATP C10H12N5O13P3 + H+ + NMN C11H14N2O8P -> NAD+ + Diphosphate in the mitochondrion. Nicotinamide nucleotide adenylyltransferase  mitochondrial (EC 2.7.7.1, 2.7.7.18), no gene assigned.
- ATP C10H12N5O13P3 + H+ + NMN C11H14N2O8P -> NAD+ + Diphosphate in the nucleus. Nicotinamide-nucleotide adenylyltransferase (EC 2.7.7.1, 2.7.7.18), no gene assigned.
- N-Methylputrescine + O2 -> 1-Methylpyrrolinium + Hydrogen peroxide + Ammonium in the cytoplasm. N-Methylputrescine:oxygen oxidoreductase (deaminating) (EC 1.4.3.21, 1.4.3.6), no gene assigned.
- ATP C10H12N5O13P3 + H+ + Nicotinate D-ribonucleotide -> Deamino-NAD+ + Diphosphate in the mitochondrion. Nicotinate nucleotide adenylyltransferase  mitochondrial (EC 2.7.7.1, 2.7.7.18), no gene assigned.
- ATP C10H12N5O13P3 + H+ + Nicotinate D-ribonucleotide -> Deamino-NAD+ + Diphosphate in the nucleus. ATP:nicotinamide-nucleotide adenylyltransferase, nucleus (EC 2.7.7.1, 2.7.7.18), no gene assigned.
- CoA + Nervonyl carnitine -> L-Carnitine + Nervonyl coenzyme A in the mitochondrion. Carnitine transferase, no gene assigned.
- H2O + UMP C9H11N2O9P -> Phosphate + Uridine in the lysosome. 5'-nucleotidase (UMP), lysosome (EC 3.1.3.5), no gene assigned.
- H2O + UMP C9H11N2O9P -> Phosphate + Uridine in the mitochondrion. 5'-nucleotidase (UMP), mitochondrial (EC 3.1.3.5), no gene assigned.
- DCMP C9H12N3O7P + H2O -> Deoxycytidine + Phosphate in the lysosome. 5'-nucleotidase (dCMP), lysosomal (EC 3.1.3.5, 3.1.3.89), no gene assigned.
- CMP C9H12N3O8P + H2O -> Cytidine + Phosphate in the extracellular. 5'-nucleotidase (CMP), extracellular (EC 3.1.3.5, 3.1.3.91), no gene assigned.
- CMP C9H12N3O8P + H2O -> Cytidine + Phosphate in the lysosome. 5'-nucleotidase (CMP), lysosome (EC 3.1.3.5, 3.1.3.91), no gene assigned.
- DTMP C10H13N2O8P + H2O -> Phosphate + Thymidine C10H14N2O5 in the lysosome. 5'-nucleotidase (dTMP), lysosomal (EC 3.1.3.35, 3.1.3.5, 3.1.3.89), no gene assigned.
- DAMP C10H12N5O6P + H2O -> dad-2 + Phosphate in the lysosome. 5'-nucleotidase (dAMP), lysosome (EC 3.1.3.5, 3.1.3.89), no gene assigned.
- AMP C10H12N5O7P + H2O -> Adenosine + Phosphate in the cytoplasm. 5'-nucleotidase (AMP) (EC 3.1.3.5), no gene assigned.
- AMP C10H12N5O7P + H2O -> Adenosine + Phosphate in the extracellular. 5'-nucleotidase (AMP), extracellular (EC 3.1.3.5), no gene assigned.
- Adenosine + H+ + H2O -> Inosine + Ammonium in the extracellular. Adenosine deaminase, extracellular (EC 3.5.4.4), no gene assigned.
- AMP C10H12N5O7P + H2O -> Adenosine + Phosphate in the lysosome. 5'-nucleotidase (AMP), lysosome (EC 3.1.3.5), no gene assigned.
- DGMP C10H12N5O7P + H2O -> Deoxyguanosine + Phosphate in the cytoplasm. 5'-nucleotidase (dGMP) (EC 3.1.3.5, 3.1.3.89), no gene assigned.
- DGMP C10H12N5O7P + H2O -> Deoxyguanosine + Phosphate in the lysosome. 5'-nucleotidase (dGMP), lysosomal (EC 3.1.3.5, 3.1.3.89), no gene assigned.
- GMP C10H12N5O8P + H2O -> Guanosine + Phosphate in the lysosome. 5'-nucleotidase (GMP), lysosome (EC 3.1.3.5), no gene assigned.
- GTP C10H12N5O14P3 + H2O -> GDP C10H12N5O11P2 + H+ + Phosphate in the extracellular. Nucleoside-triphosphatase (GTP) (EC 3.6.1.15, 3.6.1.5, 3.6.5.1), no gene assigned.
- H2O + XTP -> H+ + Diphosphate + Xanthosine 5'-phosphate in the cytoplasm. Nucleoside triphosphate pyrophosphorylase (xtp) (EC 3.6.1.-, 3.6.1.66), no gene assigned.
- H+ + Orotidine 5'-phosphate -> CO2 + UMP C9H11N2O9P in the cytoplasm. Orotidine-5'-phosphate decarboxylase (EC 4.1.1.23), no gene assigned.
- 5-Oxoproline + ATP C10H12N5O13P3 + 2 H2O -> ADP C10H12N5O10P2 + glu-L + H+ + Phosphate in the cytoplasm. OPAHir, no gene assigned.
- H+ + NADPH + O2 + 3alpha,7alpha,12alpha-Trihydroxy-5beta-cholestane -> H2O + NADP+ + 3alpha,7alpha,12alpha,26-Tetrahydroxy-5beta-cholestane in the mitochondrion. 5-beta-cholestane-3-alpha,7-alpha,12-alpha-triol 27-hydroxylase (EC 1.14.13.15), no gene assigned.
- NADP+ + 3alpha,7alpha,12alpha,26-Tetrahydroxy-5beta-cholestane -> H+ + NADPH + 3alpha,7alpha,12alpha-Trihydroxy-5beta-cholestan-26-al in the mitochondrion. 5-beta-cholestane-3-alpha,7-alpha,12-alpha-triol 27-hydroxylase, no gene assigned.
- NADPH + O2 + 3alpha,7alpha,12alpha-Trihydroxy-5beta-cholestan-26-al -> H2O + NADP+ + 3alpha,7alpha,12alpha-Trihydroxy-5beta-cholestanoate in the mitochondrion. 5-beta-cholestane-3-alpha,7-alpha,12-alpha-triol 27-hydroxylase (EC 1.14.13.15), no gene assigned.
- H+ + NADPH + O2 + 3alpha,7alpha-Dihydroxy-5beta-cholestane -> H2O + NADP+ + 3alpha,7alpha,26-Trihydroxy-5beta-cholestane in the mitochondrion. 5-beta-cytochrome P450, family 27, subfamily A, polypeptide 1 (EC 1.14.13.15), no gene assigned.
- H+ + NADPH + O2 + 3alpha,7alpha,26-Trihydroxy-5beta-cholestane -> 2 H2O + NADP+ + 3alpha,7alpha-Dihydroxy-5beta-cholestan-26-al in the mitochondrion. 5-beta-cytochrome P450, family 27, subfamily A, polypeptide 1, no gene assigned.
- NADPH + O2 + 3alpha,7alpha-Dihydroxy-5beta-cholestan-26-al -> 3alpha,7alpha-Dihydroxy-5beta-cholestanate + H2O + NADP+ in the mitochondrion. Cytochrome P450 27 (EC 1.14.13.15), no gene assigned.
- Chsterol c + H+ + NADPH + O2 -> H2O + NADP+ + 27-Hydroxycholesterol in the mitochondrion. Cytochrome P450 27 (EC 1.14.13.15), no gene assigned.
- Coumarin; 2H-1-Benzopyran-2-one + H+ + NADPH + O2 -> H2O + Umbelliferone; 7-Hydroxy-2H-1-Benzopyran-2-one + NADP+ in the cytoplasm. Cytochrome P450 2A6, no gene assigned.
- Debrisoquine c + H+ + NADPH + O2 -> 4hdebrisoquine c + H2O + NADP+ in the cytoplasm. Cytochrome P450 2D6, no gene assigned.
- 4-Nitrophenol + H+ + NADPH + O2 -> 2,4 dihydroxy nitrophenol + H2O + NADP+ in the cytoplasm. Cytochrome P450 2E1, no gene assigned.
- H+ + NADPH + Naphthalene + O2 -> H2O + NADP+ + Naphthalene epoxide in the cytoplasm. Cytochrome P450 2F1, no gene assigned.
- Aflatoxin c + H+ + NADPH + O2 -> 8,9 epxoy aflatoxin B1 + H2O + NADP+ in the cytoplasm. Cytochrome P450 3A5, no gene assigned.
- H+ + Leukotriene B4(1-) + NADPH + O2 -> H2O + W-hydroxyl leukotriene B4 + NADP+ in the endoplasmic_reticulum. Cytochrome p450 4F12/4F2, no gene assigned.
- H+ + NADPH + O2 + 25-Hydroxycholesterol -> H2O + NADP+ + 7-alpha,25-Dihydroxycholesterol in the endoplasmic_reticulum. Oxysterol 7alpha-hydroxylase (EC 1.14.13.100), no gene assigned.
- H+ + NADPH + O2 + 27-Hydroxycholesterol -> H2O + NADP+ + 7-alpha,27-Dihydroxycholesterol in the endoplasmic_reticulum. Oxysterol 7alpha-hydroxylase (EC 1.14.13.17), no gene assigned.
- Chsterol c + H+ + NADPH + O2 <-> 20alpha-hydroxy cholesterol + H2O + NADP+ in the mitochondrion. Cholesterol monooxygenase (EC 1.14.15.6), no gene assigned.
- H2O + 1-alkyl 2-acteylglycerol 3-phosphocholine (homo sapiens) -> Acetate + 1-alkyl 2-lysoglycerol 3-phosphocholine + H+ in the extracellular. Platelet-activating factor acetylhydrolase, no gene assigned.
- H2O + Phosphatidylcholine (homo sapiens) -> Choline C5H14NO + H+ + Phosphatidic acid (homo sapiens) in the Golgi. Choline phosphatase, no gene assigned.
- CAMP C10H11N5O6P + H2O -> AMP C10H12N5O7P + H+ in the Golgi. 3',5'-cyclic-nucleotide phosphodiesterase,Golgi (EC 3.1.4.17, 3.1.4.53), no gene assigned.
- 3',5'-Cyclic GMP + H2O -> GMP C10H12N5O8P + H+ in the Golgi. 3',5'-cyclic-nucleotide phosphodiesterase, Golgi (EC 3.1.4.17, 3.1.4.35), no gene assigned.
- 3',5'-Cyclic GMP + H2O -> GMP C10H12N5O8P + H+ in the nucleus. PDE4n, no gene assigned.
- 3 CoA + 3 H2O + 3 NAD+ + 2 O2 + Pristanoyl-CoA; 2,6,10,14-tetramethylpentadecanoyl-CoA -> Acetyl-CoA + 4,8 dimethylnonanoyl-CoA + 3 H+ + 2 Hydrogen peroxide + 3 NADH + 2 Propanoyl-CoA in the peroxisome. Peroxisomal lumped long chain fatty acid oxidation, no gene assigned.
- L-Carnitine + 4,8 dimethylnonanoyl-CoA <-> CoA + 4,8 dimethylnonanoyl carnitine in the peroxisome. Carnitine dimethyl nonanoyl transferase, revsible, peroxisomal, no gene assigned.
- 3 S-Adenosyl-L-methionine + Phosphatidylethanolamine (homo sapiens) -> 3 S-Adenosyl-L-homocysteine + 3 H+ + Phosphatidylcholine (homo sapiens) in the endoplasmic_reticulum. Phosphatidylethanolamine N-methyltransferase, no gene assigned.
- H2O + Phosphatidylcholine (homo sapiens) -> Choline C5H14NO + H+ + Phosphatidic acid (homo sapiens) in the endoplasmic_reticulum. Choline phosphatase, no gene assigned.
- Arachidonic acid + H+ + NADPH + 2 O2 -> H2O + NADP+ + Prostaglandin H2 in the cytoplasm. Prostaglandin G/H synthase, no gene assigned.
- Prostaglandin H2 <-> Prostaglandin D2 in the cytoplasm. Prostaglandin-H2 D-isomerase [Precursor] (EC 5.3.99.2), no gene assigned.
- Arachidonic acid + H+ + NADPH + 2 O2 -> H2O + NADP+ + Prostaglandin H2 in the endoplasmic_reticulum. Prostaglandin G/H synthase, no gene assigned.
- Prostaglandin H2 <-> Prostaglandin D2 in the endoplasmic_reticulum. Prostaglandin-H2 D-isomerase [Precursor] (EC 5.3.99.2), no gene assigned.
- Prostaglandin H2 <-> Prostaglandin E2 in the endoplasmic_reticulum. Prostaglandin E synthase (EC 5.3.99.3), no gene assigned.
- Prostaglandin H2 <-> Prostaglandin I2 in the endoplasmic_reticulum. Prostaglandin I2 synthase (EC 5.3.99.4), no gene assigned.
- Prostaglandin H2 -> Thromboxane A2 in the endoplasmic_reticulum. Thromboxane-A synthase (EC 5.3.99.5), no gene assigned.
- H+ + phe-L -> CO2 + Phenethylamine in the cytoplasm. L-Phenylalanine carboxy-lyase (EC 4.1.1.28, 4.1.1.53), no gene assigned.
- H2O + O2 + Phenethylamine -> Hydrogen peroxide + Ammonium + Phenylacetaldehyde in the cytoplasm. Phenethylamine oxidase (EC 1.4.3.21, 1.4.3.22, 1.4.3.4), no gene assigned.
- ATP C10H12N5O13P3 + Phosphatidylinositol (homo sapiens) -> ADP C10H12N5O10P2 + H+ + 1-Phosphatidyl-1D-myo-inositol 3-phosphate (Homo sapiens) in the endoplasmic_reticulum. Phosphatidylinositol 3-kinase, endoplasmic reticulum, no gene assigned.
- H2O + Phosphatidylcholine (homo sapiens) -> R total 2 position + H+ + Lysophosphatidylcholine (homo sapiens) in the extracellular. Phospholipase A2, no gene assigned.
- Protein N6,N6,N6-trimethyl-L-lysine + H2O -> Peptide sans lysine + N6,N6,N6-Trimethyl-L-lysine in the endoplasmic_reticulum. Protein lysine peptidase (endoplasmic reticulum), no gene assigned.
- H2O + 5 Diphosphoinositol pentakisphosphate C6H6O27P7 -> H+ + Myo-Inositol hexakisphosphate + Phosphate in the cytoplasm. 5 diphosphoinositol 1 2 3 4 6 pentakisphosphate diphosphohydrolase (EC 3.6.1.52), no gene assigned.
- H2O + 5 Diphosphoinositol pentakisphosphate C6H6O27P7 -> H+ + Myo-Inositol hexakisphosphate + Phosphate in the nucleus. 5-diphosphoinositol-1,2,3,4,6-pentakisphosphate diphosphohydrolase, nuclear (EC 3.6.1.52), no gene assigned.
- H2O + Diphosphoinositol tetrakisphosphate C6H7O24P6 -> H+ + 1D myo Inositol 1 3 4 5 6 pentakisphosphate C6H7O21P5 + Phosphate in the cytoplasm. Diphosphoinositol 1 3 4 6 tetrakisphosphate diphosphohydrolase, no gene assigned.
- H2O + Diphosphoinositol tetrakisphosphate C6H7O24P6 -> H+ + 1D myo Inositol 1 3 4 5 6 pentakisphosphate C6H7O21P5 + Phosphate in the nucleus. Diphosphoinositol-1,3,4,6-tetrakisphosphate diphosphohydrolase, nucleus, no gene assigned.
- ATP C10H12N5O13P3 + (R)-Pantothenate -> D-4'-Phosphopantothenate + ADP C10H12N5O10P2 + H+ in the mitochondrion. Pantothenate kinase (mitochondrial) (EC 2.7.1.33), no gene assigned.
- H2O + Diphosphate -> H+ + 2 Phosphate in the cytoplasm. Inorganic diphosphatase (EC 3.6.1.1), no gene assigned.
- H2O + Diphosphate -> H+ + 2 Phosphate in the endoplasmic_reticulum. Inorganic diphosphatase, endoplasmic reticulum (EC 3.6.1.1), no gene assigned.
- H2O + Diphosphate -> H+ + 2 Phosphate in the mitochondrion. Inorganic diphosphatase (EC 3.6.1.1), no gene assigned.
- H2O + Diphosphate -> H+ + 2 Phosphate in the nucleus. Inorganic diphosphatase, nuclear (EC 3.6.1.1), no gene assigned.
- Hydrogen peroxide + Methanol -> Formaldehyde + 2 H2O in the lysosome. Peroxidase (multiple substrates) (EC 1.11.1.21, 1.11.1.6, 1.11.1.7), no gene assigned.
- 2-Oxoglutarate + O2 + pro-L -> 4hpro-LT + CO2 + Succinate in the endoplasmic_reticulum. L-Proline,2-oxoglutarate:oxygen oxidoreductase (4-hydroxylating) (ER) (EC 1.14.11, 1.14.11.2), no gene assigned.
- H2O + Propenoyl-CoA -> 3-Hydroxypropionyl-CoA in the peroxisome. Propenoyl-CoA hydrolase (x) (EC 4.2.1.116, 4.2.1.17), no gene assigned.
- H+ + Phosphatidylserine (homo sapiens) -> CO2 + Phosphatidylethanolamine (homo sapiens) in the mitochondrion. Phosphatidylserine decarboxylase, no gene assigned.
- 3 S-Adenosyl-L-methionine + Phosphatidylethanolamine (homo sapiens) -> 3 S-Adenosyl-L-homocysteine + 3 H+ + Phosphatidylcholine (homo sapiens) in the mitochondrion. Phosphatidylethanolamine N-methyltransferase, no gene assigned.
- H2O + Phosphatidylcholine (homo sapiens) -> Choline C5H14NO + H+ + Phosphatidic acid (homo sapiens) in the mitochondrion. Choline phosphatase, no gene assigned.
- Choline C5H14NO + FAD -> Betaine aldehyde + FADH2 in the mitochondrion. Choline dehydrogenase (FAD acceptor), mitochondrial (EC 1.1.99.1), no gene assigned.
- Betaine aldehyde + H2O + NAD+ -> Glycine betaine + 2 H+ + NADH in the mitochondrion. Betaine-aldehyde dehydrogenase, mitochondrial (EC 1.2.1.8), no gene assigned.
- CoA + Pendtadenoyl carnitine -> L-Carnitine + Pentadecanoyl Coenzyme A in the mitochondrion. Pentadecanoate transport into the mitochondria, no gene assigned.
- 6 CoA + 6 FAD + 6 H2O + 6 NAD+ + Pentadecanoyl Coenzyme A -> 6 Acetyl-CoA + 6 FADH2 + 6 H+ + 6 NADH + Propanoyl-CoA in the mitochondrion. Beta oxidation of long chain fatty acid (odd chain), no gene assigned.
- H2O + Pristanoyl-CoA; 2,6,10,14-tetramethylpentadecanoyl-CoA -> CoA + H+ + Pristanic acid in the peroxisome. Peroxisomal acyl-CoA thioesterase, no gene assigned.
- H2O + Phytanoyl-CoA(4-) -> CoA + H+ + Phytanic acid in the peroxisome. Peroxisomal acyl-CoA thioesterase, no gene assigned.
- Cholesta-5,7-dien-3beta-ol <-> Previtamin D3 in the cytoplasm. Previtamin D3 formation, no gene assigned.
- Previtamin D3 <-> Lumisterol 3 in the cytoplasm. Lumisterol 3 formation, no gene assigned.
- Previtamin D3 <-> Tachysterol 3 in the cytoplasm. Tachysterol 3 formation, no gene assigned.
- Previtamin D3 <-> Calciol; (+)-Vitamin D3 in the cytoplasm. Vitamin D3 formation, no gene assigned.
- H2O + NAD+ + Perillyl aldehyde -> 2 H+ + NADH + Perillic acid in the cytoplasm. Perillyl aldehyde:NAD+ oxidoreductase (EC 1.2.1.3), no gene assigned.
- H2O + NAD+ + Perillyl aldehyde -> 2 H+ + NADH + Perillic acid in the mitochondrion. Perillyl aldehyde:NAD+ oxidoreductase (m) (EC 1.2.1.3), no gene assigned.
- 9-cis-retfa + H2O -> R total 2 position + H+ + retinol-9-cis in the extracellular. Retinyl ester hydrolase (9-cis), extracellular, no gene assigned.
- 11-cis-retfa + H2O -> R total 2 position + H+ + retinol-cis-11 in the extracellular. Retinyl ester hydrolase (11-cis), extracellular, no gene assigned.
- H2O + Fatty acid retinol -> R total 2 position + H+ + All-trans-Retinol in the extracellular. Retinyl ester hydrolase, extracellular, no gene assigned.
- ATP C10H12N5O13P3 + N Ribosylnicotinamide C11H15N2O5 -> ADP C10H12N5O10P2 + H+ + NMN C11H14N2O8P in the cytoplasm. Ribosylnicotinamide kinase (EC 2.7.1.22), no gene assigned.
- R group 4 Coenzyme A homo sapiens -> Rtotalcoa c in the cytoplasm. R total flux, no gene assigned.
- R group 6 Coenzyme A homo sapiens -> Rtotalcoa c in the cytoplasm. R total flux, no gene assigned.
- Rtotal2crn c + CoA -> Rtotal2coa c + L-Carnitine in the mitochondrion. R group transport into the mitochondria, no gene assigned.
- Rtotal3crn c + CoA -> Rtotal3coa c + L-Carnitine in the mitochondrion. R group transport into the mitochondria, no gene assigned.
- Rtotalcrn c + CoA -> Rtotalcoa c + L-Carnitine in the mitochondrion. R group transport into the mitochondria, no gene assigned.
- Chondroitin sulfate B (IdoA2S-GalNAc4S), precursor 4 + 3'-Phosphoadenylyl sulfate -> Chondroitin sulfate B (IdoA2S-GalNAc4s), precursor 5 + H+ + Adenosine 3',5'-bisphosphate in the Golgi. Chondroitin 4-sulfotransferase, Golgi apparatus, no gene assigned.
- Chondroitin sulfate B (IdoA2S-GalNAc4s), precursor 5 + 3'-Phosphoadenylyl sulfate -> Chondroitin sulfate B / dermatan sulfate (IdoA2S-GalNAc4S) proteoglycan + H+ + Adenosine 3',5'-bisphosphate in the Golgi. Uronyl 2-sulfotransferase, Golgi, no gene assigned.
- H2O + O2 + Sarcosine C3H7NO2 -> Formaldehyde + Glycine + Hydrogen peroxide in the peroxisome. Sarcosine oxidase, peroxisomal (EC 1.5.3.1), no gene assigned.
- H2O + Sphinganine 1 phosphate C18H39NO5P -> Phosphate + Sphinganine C18H40NO2 in the endoplasmic_reticulum. Sphingoid base phosphate phosphatase  sphinganine 1 phosphatase   endoplasmic reticulum (EC 3.1.3, 3.1.3.-, 3.1.3.4), no gene assigned.
- H2O + Sphingosine 1-phosphate -> Phosphate + Sphingosine cytosol in the endoplasmic_reticulum. Sphingoid base-phosphate phosphatase (sphinganine 1-phosphatase), endoplasmic reticulum (EC 3.1.3.4), no gene assigned.
- H2O + Se-Adenosylselenohomocysteine -> Adenosine + Selenohomocysteine in the cytoplasm. Se-Adenosylselenohomocysteine hydrolase (EC 3.3.1.1), no gene assigned.
- ATP C10H12N5O13P3 + H+ + Selenate -> Adenylylselenate + Diphosphate in the cytoplasm. Selenate adenylyltransferase (EC 2.7.7.4), no gene assigned.
- Adenylylselenate + ATP C10H12N5O13P3 -> 3'-Phosphoadenylylselenate + ADP C10H12N5O10P2 + H+ in the cytoplasm. Adenylyl-selenate kinase (EC 2.7.1.25), no gene assigned.
- H2O + Selenocystathionine -> 2-Oxobutanoate + Ammonium + Selenocysteine in the cytoplasm. Selanocystathionine g-lyase (EC 4.4.1.1), no gene assigned.
- Dithiothreitol + Selenocysteine -> ala-L + Oxidized dithiothreitol + H+ + Selenide in the cytoplasm. Selenocysteine lyase, no gene assigned.
- ATP C10H12N5O13P3 + H2O + Selenide -> AMP C10H12N5O7P + Phosphate + Selenophosphate in the cytoplasm. Selenophosphate synthase (EC 2.7.9.3), no gene assigned.
- Pyridoxine 5'-phosphate + Selenocysteine -> ala-L + H+ + Pyridoxal 5'-phosphate + Selenide in the cytoplasm. Selenocysteine lyase, no gene assigned.
- O2 + Pyridoxine 5'-phosphate <-> Hydrogen peroxide + Pyridoxal 5'-phosphate in the cytoplasm. PDX5PO, no gene assigned.
- H2O + O2 + Pyridoxamine 5'-phosphate <-> Hydrogen peroxide + Ammonium + Pyridoxal 5'-phosphate in the cytoplasm. PYAM5POr, no gene assigned.
- H2O + Pyridoxal 5'-phosphate -> Phosphate + Pyridoxal in the cytoplasm. Pyridoxal 5-phosphate phosphatase (EC 3.1.3.74), no gene assigned.
- H2O + O2 + Pyridoxal -> 4-Pyridoxate + Hydrogen peroxide in the cytoplasm. Pyridoxal dehydrogenase (EC 1.2.3.8), no gene assigned.
- ATP C10H12N5O13P3 + Pyridoxal -> ADP C10H12N5O10P2 + H+ + Pyridoxal 5'-phosphate in the cytoplasm. Pyridoxal kinase (EC 2.7.1.35), no gene assigned.
- ATP C10H12N5O13P3 + H2O + Selenomethionine -> Phosphate + Diphosphate + Se-Adenosylselenomethionine in the cytoplasm. Selenomethionine adenosyltransferase (EC 2.5.1.6), no gene assigned.
- Sphinganine 1 phosphate C18H39NO5P -> Ethanolamine phosphate C2H7NO4P + Hexadecanal C16H32O in the endoplasmic_reticulum. Sphingosine-1-phosphate lyase 1 (EC 4.1.2.27), no gene assigned.
- H2O + Sphingosine 1-phosphate -> Ethanolamine phosphate C2H7NO4P + H+ + Hexadecanoate (n-C16:0) in the endoplasmic_reticulum. Sphingosine-1-phosphate lyase, no gene assigned.
- H2O + Keratan sulfate I, degradation product 3 -> N-Acetylneuraminate + Keratan sulfate I, degradation product 4 in the lysosome. Sialidase, lysosomal, no gene assigned.
- H2O + Keratan sulfate II (core 2-linked) -> N-Acetylneuraminate + Keratan sulfate II (core 2-linked), degradation product 1 in the lysosome. Sialidase, lysosomal, no gene assigned.
- H2O + Keratan sulfate II (core 4-linked) -> N-Acetylneuraminate + Keratan sulfate II (core 4-linked), degradation product 1 in the lysosome. Sialidase, lysosomal, no gene assigned.
- 2 H2O + De-Fuc, reducing GlcNAc removed form of PA6 (w/o peptide linkage) -> 2 N-Acetylneuraminate + De-Fuc, reducing GlcNAc removed, de-Sia form of PA6 (w/o peptide linkage) in the lysosome. Sialidase, lysosomal, no gene assigned.
- 2 H2O + De-Fuc, reducing GlcNAc removed, de-Sia form of PA6 (w/o peptide linkage) -> 2 D-Galactose + De-Fuc, reducing GlcNAc removed, de-Sia, de-Gal form of PA6 (w/o peptide linkage) in the lysosome. Beta-galactosidase, lysosomal, no gene assigned.
- 2 H2O + De-Fuc, reducing GlcNAc removed, de-Sia, de-Gal form of PA6 (w/o peptide linkage) -> 2 N-Acetyl-D-glucosamine + (alpha-D-mannosyl)2-beta-D-mannosyl-N-acetylglucosamine in the lysosome. Beta-N-acetylhexosaminidase, lysosomal, no gene assigned.
- CMP-N-acetylneuraminate + Galactosylgloboside (homo sapiens) -> Sialyl galactosylgloboside (homo sapiens) + CMP C9H12N3O8P + H+ in the Golgi. Beta-galactoside alpha-2,3-sialyltransferase, Golgi apparatus, no gene assigned.
- Sialyl galactosylgloboside (homo sapiens) + CMP-N-acetylneuraminate -> Sialyl (1,3) sialyl (2,6) galactosylgloboside (homo sapiens) + CMP C9H12N3O8P + H+ in the Golgi. Alpha-N-acetylgalactosaminide alpha-2,6-sialyltransferase 2, no gene assigned.
- Sialyl galactosylgloboside (homo sapiens) + CMP-N-acetylneuraminate -> Sialyl (2,3) sialyl (2,6) galactosylgloboside (homo sapiens) + CMP C9H12N3O8P + H+ in the Golgi. Alpha-N-acetylgalactosaminide alpha-2,6-sialyltransferase 2, no gene assigned.
- Sialyl galactosylgloboside (homo sapiens) + CMP-N-acetylneuraminate -> Disialyl galactosylgloboside (homo sapiens) + CMP C9H12N3O8P + H+ in the Golgi. Beta-galactoside alpha-2,3-sialyltransferase, no gene assigned.
- CMP-N-acetylneuraminate + Galactosyl glucosyl ceramide -> CMP C9H12N3O8P + Ganglioside GM3 (homo sapiens) + H+ in the Golgi. Lactosylceramide alpha-2,3-sialyltransferase, Golgi apparatus, no gene assigned.
- CMP-N-acetylneuraminate + Ganglioside GM3 (homo sapiens) -> CMP C9H12N3O8P + GD3 (homo sapiens) + H+ in the Golgi. Beta-galactoside alpha-2,3-sialyltransferase, no gene assigned.
- Acetyl-CoA + GD3 (homo sapiens) -> CoA + 9-O-Acetylated GD3 (homo sapiens) in the Golgi. Ganglioside O-acetylation, no gene assigned.
- CMP-N-acetylneuraminate + GD3 (homo sapiens) -> CMP C9H12N3O8P + GT3 (homo sapiens) + H+ in the Golgi. Beta-galactoside alpha-2,3-sialyltransferase, no gene assigned.
- Acetyl-CoA + GT3 (homo sapiens) -> CoA + 9-O-Acetylated GT3 (homo sapiens) in the Golgi. Ganglioside O-acetylation, no gene assigned.
- H2O + Sphingomyelin (homo sapiens) -> Choline phosphate C5H13NO4P + Ceramide (homo sapiens) + H+ in the Golgi. Sphingomyelin phosphodiesterase 3, neutral membrane (neutral sphingomyelinase II), no gene assigned.
- H2O + Sphingomyelin (homo sapiens) -> Choline phosphate C5H13NO4P + Ceramide (homo sapiens) + H+ in the lysosome. Sphingomyelin phosphodiesterase 3, neutral membrane (neutral sphingomyelinase II), no gene assigned.
- 2 H+ + 2 Superoxide anion -> Hydrogen peroxide + O2 in the cytoplasm. Superoxide dismutase (EC 1.15.1.1), no gene assigned.
- 2 H+ + 2 Superoxide anion -> Hydrogen peroxide + O2 in the extracellular. Superoxide dismutase, extracellular (EC 1.15.1.1), no gene assigned.
- 2 H+ + 2 Superoxide anion -> Hydrogen peroxide + O2 in the nucleus. Superoxide dismutase, nuclear (EC 1.15.1.1), no gene assigned.
- 2 H+ + 2 Superoxide anion -> Hydrogen peroxide + O2 in the peroxisome. Superoxide dismutase, peroxisome (EC 1.15.1.1), no gene assigned.
- 2 Farnesyl diphosphate + H+ + NADPH -> NADP+ + 2 Diphosphate + Squalene C30H50 in the endoplasmic_reticulum. Squalene synthase (EC 2.5.1.21), no gene assigned.
- H+ + NADPH + O2 + Squalene C30H50 -> S Squalene 2 3 epoxide C30H50O + H2O + NADP+ in the endoplasmic_reticulum. Squalene epoxidase  endoplasmic reticular  NADP (EC 1.14.13.132, 1.14.14.17, 1.14.99.7), no gene assigned.
- S Squalene 2 3 epoxide C30H50O -> Lanosterol C30H50O in the endoplasmic_reticulum. Lanosterol synthase (EC 5.4.99.7), no gene assigned.
- 2 H+ + Lanosterol C30H50O + 3 NADPH + 3 O2 -> 4 4 dimethylcholesta 8 14 24 trienol C29H46O + Formate + 4 H2O + 3 NADP+ in the endoplasmic_reticulum. Cytochrome P450 lanosterol 14-alpha-demethylase, no gene assigned.
- 4 4 dimethylcholesta 8 14 24 trienol C29H46O + H+ + NADPH -> 4 4 dimethylzymosterol C29H48O + NADP+ in the endoplasmic_reticulum. C-14 sterol reductase, no gene assigned.
- 4 4 dimethylzymosterol C29H48O + 3 H+ + 3 NADPH + 3 O2 -> 4 Methylzymosterol intermediate 1 C29H46O3 + 4 H2O + 3 NADP+ in the endoplasmic_reticulum. C-4 sterol methyl oxidase (4,4-dimethylzymosterol), no gene assigned.
- 4 Methylzymosterol intermediate 1 C29H46O3 + NADP+ -> 4 Methylzymosterol intermediate 2 C28H44O + CO2 + H+ + NADPH in the endoplasmic_reticulum. C-3 sterol dehydrogenase (4-methylzymosterol), no gene assigned.
- 4 Methylzymosterol intermediate 2 C28H44O + NADP+ + O2 -> CO2 + H+ + NADPH + Zymosterol intermediate 2 C27H42O in the endoplasmic_reticulum. C-4 methyl sterol oxidase, no gene assigned.
- H+ + NADPH + Zymosterol intermediate 2 C27H42O -> NADP+ + Zymosterol C27H44O in the endoplasmic_reticulum. C-3 sterol keto reductase (zymosterol), no gene assigned.
- FADH2 + Zymosterol C27H44O -> FAD + 5alpha-cholest-8-en-3beta-ol in the endoplasmic_reticulum. 24-dehydrocholesterol reductase [Precursor], no gene assigned.
- 5alpha-cholest-8-en-3beta-ol -> 5alpha-Cholest-7-en-3beta-ol in the endoplasmic_reticulum. 3-beta-hydroxysteroid-delta(8),delta(7)-isomerase (EC 5.3.3.5), no gene assigned.
- H+ + 5alpha-Cholest-7-en-3beta-ol + NADPH + O2 -> Cholesta-5,7-dien-3beta-ol + 2 H2O + NADP+ in the endoplasmic_reticulum. Lathosterol oxidase (EC 1.14.21.6), no gene assigned.
- Cholesta-5,7-dien-3beta-ol + H+ + NADPH -> Chsterol c + NADP+ in the endoplasmic_reticulum. 7-dehydrocholesterol reductase (EC 1.3.1.21), no gene assigned.
- R group 1 Coenzyme A homo sapiens + Chsterol c -> CoA + Cholesterol ester in the endoplasmic_reticulum. Sterol O-acyltransferase (acyl-Coenzyme A: cholesterol acyltransferase) 1, no gene assigned.